# tectonic-2
KEGG ortholog K19361
Symbol: TCTN2

Diseases:
  Meckel syndrome (H00261)
  Joubert syndrome and related disorders (H00530)

Functional classification:
  KEGG Orthology (KO) > Brite Hierarchies > Protein families: signaling and cellular processes > Cilium and associated proteins
  Cilium and associated proteins > Primary cilia and associated proteins > MKS complex

Genes in model organisms:
  Homo sapiens (human): TCTN2
  Mus musculus (house mouse): Tctn2
  Rattus norvegicus (rat): Tctn2
  Danio rerio (zebrafish): tctn2

References:
  Reiter JF and Skarnes WC. Tectonic, a novel regulator of the Hedgehog pathway required for both activation and inhibition. Genes Dev 20:22-7 (2006) doi:10.1101/gad.1363606
